Text mining of the figure suggests these Homo sapiens genes: PRKAA1, CAMKK2, PRKAG3, PRKAG1, PRKAA2, PRKAG2, PFKM, PRKAB2, FBP1, PRKAB1

Caption: HCMV infection results in AMPK activation, likely through activation of CaMKK. AMPK activation results in glycolytic activation to provide energy and building blocks necessary for production of viral progeny. AMPK activation would typically result in inhibition of cellular processes important for viral replication, e.g. protein translation and fatty acid biosynthesis. Viral gene products block these consequences of AMPK activation, e.g. UL38 binds TSC complex and prevents inhibition of mTOR and protein translation. (FP = fructose-6-phosphate, FBP = fructose-1,6-bisphosphate).
Paper: HCMV Targets the Metabolic Stress Response through Activation of AMPK Whose Activity Is Important for Viral Replication. Jessica McArdle, et al. PLoS Pathog. 2012 Jan;8(1):e1002502. PMC3266935, Figure 8
Pathway figure: HCMV Targets the Metabolic Stress Response through Activation of AMPK Whose Activity Is Important for Viral Replication
